Organism: Rhodobacter capsulatus (strain ATCC BAA-309 / NBRC 16581 / SB1003)

Sub-pathway: isopentenyl diphosphate from 1-deoxy-D-xylulose 5-phosphate
Step 2 of 6: Bifunctional enzyme IspD/IspF, gene ispDF (RCAP_rcc01795), UniProt Q08113, EC 2.7.7.60, 4.6.1.12
  2-C-methyl-D-erythritol 4-phosphate + CTP + H(+) = 4-CDP-2-C-methyl-D-erythritol + diphosphate [RHEA:13429]
  4-CDP-2-C-methyl-D-erythritol 2-phosphate = 2-C-methyl-D-erythritol 2,4-cyclic diphosphate + CMP [RHEA:23864]
  Cofactors: a divalent metal cation
  Evidence for the pathway: by sequence model
Step 4 of 6: Bifunctional enzyme IspD/IspF, gene ispDF (RCAP_rcc01795), UniProt Q08113, EC 2.7.7.60, 4.6.1.12
  2-C-methyl-D-erythritol 4-phosphate + CTP + H(+) = 4-CDP-2-C-methyl-D-erythritol + diphosphate [RHEA:13429]
  4-CDP-2-C-methyl-D-erythritol 2-phosphate = 2-C-methyl-D-erythritol 2,4-cyclic diphosphate + CMP [RHEA:23864]
  Cofactors: a divalent metal cation
  Function: Bifunctional enzyme that catalyzes the formation of 4-diphosphocytidyl-2-C-methyl-D-erythritol from CTP and 2-C-methyl-D-erythritol 4-phosphate (MEP) (IspD), and catalyzes the conversion of 4-diphosphocytidyl-2-C-methyl-D-erythritol 2-phosphate (CDP-ME2P) to 2-C-methyl-D-erythritol 2,4-cyclodiphosphate (ME-CPP) with a corresponding release of cytidine 5-monophosphate (CMP) (IspF).
  Evidence for the pathway: by sequence model

Pathway: isopentenyl diphosphate biosynthesis via DXP pathway (isoprenoid biosynthesis) in Rhodobacter capsulatus (strain ATCC BAA-309 / NBRC 16581 / SB1003).
